MBD1-MCAF1-SETDB1 complex
Homo sapiens, CORUM

MCAF1 enhances transcriptional repression by MBD1 together with SETDB1.

Functions: nucleus; DNA topological change; protein methylation; regulation of gene expression; negative regulation of DNA-templated transcription; chromosome organization; genomic imprinting
Purification: coimmunoprecipitation
Reference: PMID 15691849

Subunits (3):
- ATF7IP (activating transcription factor 7 interacting protein): Activating transcription factor 7-interacting protein 1
- MBD1 (methyl-CpG binding domain protein 1): Methyl-CpG-binding domain protein 1
- SETDB1 (SET domain bifurcated histone lysine methyltransferase 1): Histone-lysine N-methyltransferase SETDB1
